Molecular Pathways Related to Sulforaphane as Adjuvant Treatment: A Nanomedicine Perspective in Breast Cancer
Molecular Pathways Related to Sulforaphane as Adjuvant Treatment: A Nanomedicine Perspective in Breast Cancer. María Zenaida Saavedra-Leos, et al. Medicina (Kaunas). 2022 Oct;58(10):1377. PMC9610969, F2

Reported anti-tumour mechanisms of sulforaphane as adjuvant. Mechanisms reported for liposome nanoparticles microemulsion, methoxy poly (ethylene glycol)-poly (lactide-co-glycolide) and poly (D, L-lactideco-glycolide)/hyaluronic acid nanoparticles loaded with sulforaphane and chemotherapeutic agents such as DOX, PTX, cisplatin, and DTX. Among the biological mechanisms of these nanoparticles are the activation of apoptosis through the mitochondrial pathway, autophagy, and the decrease in the viability of cancer steam cells.

Text mining of the figure suggests these Homo sapiens genes: BAX, CTNNB1, CCND1
Text mining of the figure suggests these Mus musculus genes: Bax, Ctnnb1, Ccnd1
